Flupirtine
KEGG drug group DG00831

Members
  D07978  Flupirtine (INN)
  D04226  Flupirtine maleate (USAN)
  D07979  Flupirtine D-gluconate

Comment
  ATC code: N02BG07
